Organism: Homo sapiens

Causal relations, from stimulus to outcome:
CREB1 (Cyclic AMP-responsive element-binding protein 1) increases the expression of CTNNB1 by transcriptional regulation (indirect).
  Evidence (PMID 10775268; Xenopus laevis): Here we demonstrate that the closely related acetyltransferases p300 and cbp potentiate beta-catenin-mediated activation of the siamois promoter

CREB1 increases the expression of MYOD1 by transcriptional regulation (indirect).
  Evidence (PMID 21902831; Homo sapiens, skeletal muscle): Chen et al. showed that phosphorylated creb is present at high levels in cells of the dermomyotome that express pax3, myod and myf5 and that this phosphorylation is critical for the induction of these genes.

CREB1 increases the expression of FST by transcriptional regulation (indirect).
  Evidence (PMID 15130492; Mus musculus, C2C12 cell): MyoD, CREB, and NFAT Mediate the Transcriptional Activation of the Follistatin Promoter Induced by TSA

CREB1 increases the expression of MYF5 by transcriptional regulation (indirect).
  Evidence (PMID 21902831; Homo sapiens, skeletal muscle): Chen et al. showed that phosphorylated creb is present at high levels in cells of the dermomyotome that express pax3, myod and myf5 and that this phosphorylation is critical for the induction of these genes.

NFATC2 (Nuclear factor of activated T-cells, cytoplasmic 2) increases the expression of FST by transcriptional regulation.
  Evidence (PMID 15130492; Mus musculus): MyoD, CREB, and NFAT Mediate the Transcriptional Activation of the Follistatin Promoter Induced by TSA

MYF5 (Myogenic factor 5) up-regulates Skeletal_muscle_differentiation (phenotype) (indirect).
  Evidence (PMID 8288123; Homo sapiens): The myogenic regulators myod, myogenin, myf5, and mrf4 share -80% amino acid identity within a basic helix-loop--helix (bhlh) motif that mediates dimerization and dna binding. / myogenic bhlh proteins form heterodimers with ubiquitous bhlh proteins, known as e proteins, and activate the transcription of muscle-specific genes by binding to the e-box consensus sequence (canntg) in muscle gene promoters and enhancers.

MYOD1 (Myoblast determination protein 1) increases the expression of FST by transcriptional regulation (indirect).
  Evidence (PMID 15130492; Mus musculus, C2C12 cell): MyoD, CREB, and NFAT Mediate the Transcriptional Activation of the Follistatin Promoter Induced by TSA

MYOD1 up-regulates Skeletal_muscle_differentiation (phenotype) (indirect).
  Evidence (PMID 8288123; Homo sapiens): The myogenic regulators myod, myogenin, myf5, and mrf4 share -80% amino acid identity within a basic helix-loop-helix (bHLH) motif that mediates dimerization and dna binding. [...] myogenic bHLH proteins form heterodimers with ubiquitous bHLH proteins, known as e proteins, and activate the transcription of muscle-specific genes by binding to the e-box consensus sequence (canntg) in muscle gene promoters and enhancers.

FST (Follistatin) down-regulates the activity of MSTN by binding.
  Evidence (PMID 24627466; Mus musculus): Follistatin (FST) is a member of the tissue growth factor beta family and is a secreted glycoprotein that antagonizes many members of the family, including activin A, growth differentiation factor 11, and myostatin. FST315-deltaHBS-Fc induced improvements in muscle repair after injury/atrophy by modulating the early inflammatory phase allowing for increased macrophage density, and Pax7-positive cells leading to an accelerated restoration of myofibers and muscle function.
  Evidence (PMID 11459935; Mus musculus): Binding of myostatin to Act RIIB could be inhibited by the activin-binding protein follistatin and, at higher concentrations, by the myostatin propeptide. T

CTNNB1 (Catenin beta-1) up-regulates the activity of MYOD1 by binding.
  Evidence (PMID 18316399; Homo sapiens, muscle): We showed that beta-catenin interacts directly with myod, a basic helix-loop-helix transcription factor essential for muscle differentiation and enhances its binding to e box elements and transcriptional activity.
  Evidence (PMID 18316399): Together, these results suggest that B-Cat increases MyoD binding to E box elements

CTNNB1 up-regulates the activity of LEF1 by binding.
  Evidence (PMID 21078818; Homo sapiens): Phosphorylated lrp5/6 leads to inhibition of the so-called beta-catenin destruction complex (which includes axin, gsk3, dvl, ck1, and the tumor suppressor adenomatous polyposis coli), resulting in the stabilization and translocation of beta-catenin in the nucleus, where it activates target genes through binding to tcf/lef transcription factors.
  Evidence (PMID 15735151; Homo sapiens, T-lymphocyte): Activated dvl binds and inhibits the phosphorylation of beta catenin by gsk3beta/alfa, blocking beta catenin degradation), so that beta catenin accumulates and translocates to the nucleus, where it interacts with the t cell specific factor (tcf)/lymphoid enhancer binding factor 1 (lef-1) transcription factor and induces the transcription of target genes such as c-jun, c-myc, and cyclin d1
  Evidence (PMID 23151663; Homo sapiens): Upon wnt activation, cytoplasmic beta-catenin is stabilized and enters the nucleus, where it associates with transcription factors, notably tcf (t cell factor) and lef (lymphoid enhancer-binding factor), to regulate the transcription of target genes. Thus beta-catenin regulates gene expression by direct interaction with transcription factors such as lef-1, providing a molecular mechanism for the transmission of signals, from cell-adhesion components or wnt protein to the nucleus.

MSTN (Growth/differentiation factor 8) up-regulates the activity of ACVR2B by binding.
  Evidence (PMID 11459935; Mus musculus): The purified C-terminal myostatin dimer was capable of binding the activin type II receptors, Act RIIB and, to a lesser extent, Act RIIA

LEF1 (Lymphoid enhancer-binding factor 1) increases the expression of MYF5 by transcriptional regulation (indirect).
  Evidence (PMID 16936075; Homo sapiens, muscle; The other members of the Lef1 HMGB1 protein super-family, Tcf1 and Tcf3, were also expressed in the PSM and the newly formed somites, although at a lower level than was Lef1.): Furthermore, we show that direct activation is mediated by binding of the tcf-lef/ - catenin complex to the myf5 epaxial enhancer and to a newly identified element upstream of this enhancer.

LEF1 increases the expression of FST by transcriptional regulation.
  Evidence (PMID 24344199; Mus musculus, C2C12 cell): We further demonstrate that Fst is a direct target of the WNT/β-catenin pathway. Activation and inactivation of β-catenin induced and inhibited Fst expression, respectively, in both C2C12 cells and mouse embryos. Specific TCF/LEF1 binding sites within the promoter and intron 1 region of the Fst gene were required for RSPO2 and WNT/β-catenin-induced Fst expression.

ACVR2B (Activin receptor type-2B) up-regulates the activity of SMAD3 by phosphorylation.
  Evidence (PMID 21966641; Mus musculus): It has been suggested that binding of myostatin to the ActRIIB results in the phosphorylation of two serine residues of Smad2 or Smad3 at COOH domains

SMAD3 (SMAD family member 3) down-regulates the activity of MYOD1 by binding.
  Evidence (PMID 11711431; Mus musculus, C2C12 cell): We show that the TGF-beta intracellular effector Smad3, but not Smad2, mediates the inhibition of myogenic differentiation in MyoD-expressing C3H10T1/2 cells and C2C12 myoblasts by repressing the activity of the MyoD family of transcriptional factors.

SMAD3 up-regulates the activity of LEF1 (indirect).
  Evidence (PMID 10890911; Homo sapiens, Hep-G2 cell): Coexpression of smad2 and smad4, smad3 alone, or smad3 and smad4 resulted in strong enhancement of lef1-dependent transcriptional activity

SMAD3 up-regulates the activity of SMAD3 by binding.
  Evidence (PMID 9670020; Chlorocebus aethiops): Smad2 and Smad3 form homo-oligomers upon phosphorylation by the constitutively active TGF-beta type I receptor, and this oligomerization does not require Smad4

Genes: ACVR2B, CREB1, CTNNB1, FST, LEF1, MSTN, MYF5, MYOD1, NFATC2, SMAD3

Pathway: Satellite: FST transcriptional regulation
SIGNOR pathway: SIGNOR-ScFSTTR

Follistatin (FST) induction is important for myoblast recruitment and their fusion into myotubes, hence promoting muscle regeneration. The activation of FST promoter can be modulated by several transcription factors, including MyoD, CREB, NFAT and TCF/LEF1.